Haecon_GEMv05: Biotin metabolism
Organism: Haemonchus contortus
4 reactions.

- apoC-lys_btn + H2O => [apocarboxylase] + biocytin in the cytosol. MAR07671 (EC 3.4.-.-), no gene assigned.
- [apocarboxylase] + lysine => apoC-lys + H+ + H2O in the cytosol. MAR07669, no gene assigned.
- H2O + apoC-lys_btn => [apocarboxylase] + biocytin in the mitochondria. Proteolysis of ApoC-Lys-Biotin, Mitochondrial, no gene assigned.
- lysine + [apocarboxylase] => H+ + H2O + apoC-lys in the mitochondria. Apocarboxylase Formation, Mitochondrial, no gene assigned.